Organism: Desulfosudis oleivorans (strain DSM 6200 / JCM 39069 / Hxd3) (Desulfococcus oleovorans)

Sub-pathway: D-alanine from L-alanine
Step 1 of 1: Alanine racemase, gene alr (Dole_0057), UniProt A8ZRV0, EC 5.1.1.1
  L-alanine = D-alanine [RHEA:20249]
  Cofactors: pyridoxal 5'-phosphate
  Function: Catalyzes the interconversion of L-alanine and D-alanine. May also act on other amino acids.
  Evidence for the pathway: by sequence model

Pathway: D-alanine biosynthesis (amino-acid biosynthesis) in Desulfosudis oleivorans (strain DSM 6200 / JCM 39069 / Hxd3) (Desulfococcus oleovorans).
